Protein: CIC (capicua transcriptional repressor)
Species: Homo sapiens
Database: PhosphoSitePlus regulatory sites
Protein type: DNA-binding; Transcription factor
UniProt: Q96RK0

Modified sites with a known effect (4):
- S1082 phosphorylation: PGKRRTQsLSALPKE | function: protein degradation; molecular association, regulation; ubiquitination; intracellular localization | process: transcription, induced; transcription, altered | protein binding: 14-3-3 theta (induced); 14-3-3 epsilon (induced); PJA1 (induced) | other binding: DNA (induced) | PMID 21087211; 30737375; 33103082
- S1210 phosphorylation: ETRERSMsETGTAAA | function: molecular association, regulation; intracellular localization | process: transcription, induced | protein binding: 14-3-3 theta (induced) | PMID 33103082
- S2298 phosphorylation: SPRAILGsYRKKRKN | function: molecular association, regulation; intracellular localization | protein binding: KPNA3 (disrupted) | PMID 21087211
- S2318 phosphorylation: SAPEDPTsPKRKMRR | function: molecular association, regulation; intracellular localization | protein binding: KPNA3 (disrupted) | PMID 21087211
